Compound: Magnoloside C
KEGG compound C17680

[Properties]
- Formula: C41H56O25
- Exact mass: 948.3111
- Mol weight: 948.8683

[Cross-references]
- PubChem: 96024022
- ChEBI: 81270
